A KEGG reference pathway (all organisms)

Interactions and regulation
- Key: -> activation, -| inhibition, => induced expression, =| repressed expression, --- binding, -+- dissociation, ..> indirect effect, -/- lost interaction, ... state change.
- GSTP -/- 2-Amino-1-methyl-6-phenylimidazo[4,5-b]pyridine
- CDKN1B -/- the complex of CDK2 + CCNE
- the complex of CDK2 + CCNE phosphorylates RB1
- PTEN -/- Phosphatidylinositol-3,4,5-trisphosphate
- NKX3-1 -/- AKT
- AKT -> MDM2; IKBKA/IKBKB/IKBKG; MTOR (phosphorylation)
- AKT -| CASP9; BAD; FOXO1; CDKN1A; CDKN1B; GSK3B (phosphorylation)
- IKBKA/IKBKB/IKBKG phosphorylates NFKBIA
- MDM2 -| TP53
- GSK3B -| ATF4 group (ATF4, CREB1, CREB5, CREB3); CTNNB1 (phosphorylation)
- ATF4 group -| EP300
- EP300 -/- TP53
- CTNNB1 -| EP300
- CTNNB1 -> TCF7 group (TCF7, TCF7L1, TCF7L2, LEF1)
- TCF7 group => CCND1
- transcription factor E2F1/transcription factor E2F2/transcription factor E2F3 -+- RB1
- EGF group (EGF, PDGFA, PDGFB, INS, PDGFC_D, IGF1, TGFA) -> EGFR group (EGFR, FGFR1, PDGFRA, ERBB2, INSRR, IGF1R, PDGFRB, FGFR2)
- EGFR group -> PIK3CA_B_D/PIK3R1_2_3; GRB2
- PIK3CA_B_D/PIK3R1_2_3 -> PDPK1; AKT via Phosphatidylinositol-3,4,5-trisphosphate
- PDPK1 -> AKT (phosphorylation)
- GRB2 -> SOS
- SOS -> HRAS/KRAS/NRAS
- HRAS/KRAS/NRAS -> BRAF/RAF1/ARAF
- BRAF/RAF1/ARAF -> MAP2K1/MAP2K2 (phosphorylation)
- MAP2K1/MAP2K2 -> ERK (phosphorylation)
- ERK ..> AR
- AR => KLK3
- NFKB1/RELA -+- NFKBIA
- NFKB1/RELA => BCL2
- Dihydrotestosterone -> the complex of AR + HSP90A/HSP90B
- the complex of AR + HSP90A/HSP90B -> AR
- Testosterone -> the complex of AR + HSP90A/HSP90B
- Progesterone/Flutamide/Estradiol-17beta -> the complex of AR + HSP90A/HSP90B

Orthologs on the map
- phosphatidylinositol-4,5-bisphosphate 3-kinase catalytic subunit alpha/beta/delta (PIK3CA_B_D, K00922) [EC 2.7.1.153]: human PIK3CA, PIK3CB, PIK3CD, PIK3CG
- phosphatidylinositol-3,4,5-trisphosphate 3-phosphatase and dual-specificity protein phosphatase PTEN (PTEN, K01110) [EC 3.1.3.16, 3.1.3.48, 3.1.3.67]: human PTEN; budding yeast TEP1
- tissue plasminogen activator (PLAT, K01343) [EC 3.4.21.68]: human PLAT
- urokinase plasminogen activator (PLAU, K01348) [EC 3.4.21.73]: human PLAU
- semenogelase (KLK3, PSA, K01351) [EC 3.4.21.77]: human KLK3
- matrix metalloproteinase-3 (stromelysin 1, progelatinase) (MMP3, K01394) [EC 3.4.24.17]: human MMP3
- matrix metalloproteinase-9 (gelatinase B) (MMP9, K01403) [EC 3.4.24.35]: human MMP9
- catenin beta 1 (CTNNB1, K02105): human CTNNB1
- Bcl-2-antagonist of cell death (BAD, K02158): human BAD
- apoptosis regulator Bcl-2 (BCL2, K02161): human BCL2
- cyclin-dependent kinase 2 (CDK2, K02206) [EC 2.7.11.22]: human CDK2
- nuclear factor NF-kappa-B p105 subunit (NFKB1, K02580): human NFKB1
- transcription factor 7 (TCF7, TCF-1, K02620): human TCF7
- phosphoinositide-3-kinase regulatory subunit alpha/beta/delta (PIK3R1_2_3, K02649): human P3R3URF-PIK3R3, PIK3R5, PIK3R1, PIK3R2, PIK3R3
- GTPase HRas (HRAS, K02833): human HRAS
- glycogen synthase kinase 3 beta (GSK3B, K03083) [EC 2.7.11.26]: human GSK3B
- son of sevenless (SOS, K03099): human SOS1, SOS2; budding yeast CDC25
- molecular chaperone HtpG (HSP90A, htpG, K04079): human HSP90AA1, HSP90AB1; budding yeast HSC82, HSP82; E. coli htpG
- epidermal growth factor (EGF, K04357): human EGF
- platelet-derived growth factor subunit A (PDGFA, K04359): human PDGFA, PDGFB
- epidermal growth factor receptor (EGFR, ERBB1, K04361) [EC 2.7.10.1]: human EGFR
- fibroblast growth factor receptor 1 (FGFR1, CD331, K04362) [EC 2.7.10.1]: human FGFR1
- platelet-derived growth factor receptor alpha (PDGFRA, CD140A, K04363) [EC 2.7.10.1]: human PDGFRA
- growth factor receptor-bound protein 2 (GRB2, K04364): human GRB2
- B-Raf proto-oncogene serine/threonine-protein kinase (BRAF, K04365) [EC 2.7.11.1]: human BRAF
- RAF proto-oncogene serine/threonine-protein kinase (RAF1, K04366) [EC 2.7.11.1]: human RAF1
- mitogen-activated protein kinase kinase 1 (MAP2K1, MEK1, K04368) [EC 2.7.12.2]: human MAP2K1
- mitogen-activated protein kinase kinase 2 (MAP2K2, MEK2, K04369) [EC 2.7.12.2]: human MAP2K2
- mitogen-activated protein kinase 1/3 (ERK, MAPK1_3, K04371) [EC 2.7.11.24]: human MAPK1, MAPK3; budding yeast FUS3, KSS1
- cyclic AMP-dependent transcription factor ATF-4 (ATF4, CREB2, K04374): human ATF4
- interleukin 1 receptor type II (IL1R2, CD121b, K04387): human IL1R2
- caspase 9 (CASP9, K04399) [EC 3.4.22.62]: human CASP9
- tumor protein p53 (TP53, P53, K04451): human TP53
- RAC serine/threonine-protein kinase (AKT, K04456) [EC 2.7.11.1]: human AKT3, AKT1, AKT2
- inhibitor of nuclear factor kappa-B kinase subunit alpha (IKBKA, IKKA, K04467) [EC 2.7.11.10]: human CHUK
- transcription factor 7-like 1 (TCF7L1, K04490): human TCF7L1
- transcription factor 7-like 2 (TCF7L2, K04491): human TCF7L2
- lymphoid enhancer-binding factor 1 (LEF1, K04492): human LEF1
- E1A/CREB-binding protein (EP300, CREBBP, K04498) [EC 2.3.1.48]: human CREBBP, EP300
- G1/S-specific cyclin-D1 (CCND1, K04503): human CCND1
- insulin (INS, K04526): human INS
- metabotropic glutamate receptor 1 (GRM1, K04603): human GRM1
- metabotropic glutamate receptor 5 (GRM5, K04604): human GRM5
- NF-kappa-B inhibitor alpha (NFKBIA, K04734): human NFKBIA
- transcription factor p65 (RELA, K04735): human RELA
- receptor tyrosine-protein kinase erbB-2 (ERBB2, HER2, K05083) [EC 2.7.10.1]: human ERBB2
- insulin receptor-related receptor (INSRR, K05086) [EC 2.7.10.1]: human INSRR
- insulin-like growth factor 1 receptor (IGF1R, CD221, K05087) [EC 2.7.10.1]: human IGF1R
- platelet-derived growth factor receptor beta (PDGFRB, CD140B, K05089) [EC 2.7.10.1]: human PDGFRB
- fibroblast growth factor receptor 2 (FGFR2, CD332, K05093) [EC 2.7.10.1]: human FGFR2
- platelet derived growth factor C/D (PDGFC_D, K05450): human PDGFC, PDGFD
- insulin-like growth factor 1 (IGF1, K05459): human IGF1
- cyclic AMP-responsive element-binding protein 1 (CREB1, K05870): human CREB1
- 3-phosphoinositide dependent protein kinase-1 (PDPK1, K06276) [EC 2.7.11.1]: human PDPK1; budding yeast PKH3, PKH1, PKH2
- retinoblastoma-associated protein (RB1, K06618): human RB1
- transcription factor E2F3 (K06620): human E2F1, E2F3
- cyclin-dependent kinase inhibitor 1B (CDKN1B, P27, K06624): human CDKN1B
- cyclin-dependent kinase inhibitor 1A (CDKN1A, P21, K06625): human CDKN1A
- G1/S-specific cyclin-E1 (CCNE, K06626): human CCNE1, CCNE2
- E3 ubiquitin-protein ligase Mdm2 (MDM2, K06643) [EC 2.3.2.27]: human MDM2
- forkhead box protein O1 (FOXO1, K07201): human FOXO1
- serine/threonine-protein kinase mTOR (MTOR, FRAP, K07203) [EC 2.7.11.1]: human MTOR; budding yeast TOR1, TOR2
- inhibitor of nuclear factor kappa-B kinase subunit beta (IKBKB, IKKB, K07209) [EC 2.7.11.10]: human IKBKB
- inhibitor of nuclear factor kappa-B kinase subunit gamma (IKBKG, IKKG, K07210): human IKBKG
- GTPase KRas (KRAS, KRAS2, K07827): human KRAS; budding yeast RAS2, RAS1
- GTPase NRas (NRAS, K07828): human NRAS
- androgen receptor (AR, NR3C4, K08557): human AR
- transforming growth factor, alpha (TGFA, K08774): human TGFA
- A-Raf proto-oncogene serine/threonine-protein kinase (ARAF, ARAF1, K08845) [EC 2.7.11.1]: human ARAF
- cyclic AMP-responsive element-binding protein 5 (CREB5, CREBPA, K09047): human CREB5
- cyclic AMP-responsive element-binding protein 3 (CREB3, K09048): human CREB3, CREB3L4, CREB3L2, CREB3L3, CREB3L1
- zinc finger homeobox protein 1 (ZEB1, K09299): human ZEB1
- homeobox protein Nkx-3.1 (NKX3-1, K09348): human NKX3-1
- transcription factor E2F2 (K09389): human E2F2
- transcriptional regulator ERG (ERG, K09435): human ERG
- heat shock protein 90kDa beta (HSP90B, TRA1, K09487): human HSP90B1
- transmembrane protease serine 2 (TMPRSS2, K09633) [EC 3.4.21.122]: human TMPRSS2
- 3-oxo-5-alpha-steroid 4-dehydrogenase 2 (SRD5A2, K12344) [EC 1.3.1.22]: human SRD5A2
- folate receptor (FOLR, K13649): human FOLR1, FOLR2, FOLR3, IZUMO1R
- glutamate carboxypeptidase II (folate hydrolase 1) (FOLH1, GCPII, K14592) [EC 3.4.17.21]: human FOLH1
- solute carrier family 19 (folate transporter), member 1 (SLC19A1, RFC1, K14609): human SLC19A1
- MFS transporter, PCFT/HCP family, solute carrier family 46 (folate transporter), member 1 (SLC46A1, K14613): human SLC46A1
- ets translocation variant 5 (ETV5, K15593): human ETV5
- Kunitz-type protease inhibitor 1 (SPINT1, K15619): human SPINT1
- platelet-derived growth factor subunit B (PDGFB, K17386): human PDGFB
- transcription factor E2F1 (K17454): human E2F1
- glutathione S-transferase P (GSTP, K23790) [EC 2.5.1.18]: human GSTP1

Compounds
- L-Glutamate (C00025)
- Androstenedione (C00280)
- Progesterone (C00410)
- Folate (C00504)
- Testosterone (C00535)
- Cortisol (C00735)
- Cortisone (C00762)
- Estradiol-17beta (C00951)
- N-Acetyl-L-aspartate (C01042)
- Dehydroepiandrosterone (C01227)
- Dihydrotestosterone (C03917)
- Phosphatidylinositol-3,4,5-trisphosphate (C05981)
- Flutamide (C07653)
- N-Acetylaspartylglutamate (C12270)
- 2-Amino-1-methyl-6-phenylimidazo[4,5-b]pyridine (C16038)

The pathway described above: Prostate cancer
KEGG reference pathway map05215
Class: Human Diseases > Cancer: specific types

Prostate cancer constitutes a major health problem in Western countries. It is the most frequently diagnosed cancer among men and the second leading cause of male cancer deaths. The identification of key molecular alterations in prostate-cancer cells implicates carcinogen defenses (GSTP1), growth-factor-signaling pathways (NKX3.1, PTEN, and p27), and androgens (AR) as critical determinants of the phenotype of prostate-cancer cells. Glutathione S-transferases (GSTP1) are detoxifying enzymes. Cells of prostatic intraepithelial neoplasia, devoid of GSTP1, undergo genomic damage mediated by carcinogens. NKX3.1, PTEN, and p27 regulate the growth and survival of prostate cells in the normal prostate. Inadequate levels of PTEN and NKX3.1 lead to a reduction in p27 levels and to increased proliferation and decreased apoptosis. Androgen receptor (AR) is a transcription factor that is normally activated by its androgen ligand. During androgen withdrawal therapy, the AR signal transduction pathway also could be activated by amplification of the AR gene, by AR gene mutations, or by altered activity of AR coactivators. Through these mechanisms, tumor cells lead to the emergence of androgen-independent prostate cancer.

Network elements (human)
- Mutation-inactivated PTEN to PI3K signaling pathway (N00052)
- Loss of NKX3-1 to PI3K signaling pathway (N00082)
- Amplified AR to androgen receptor signaling pathway (N00084)
- Mutation-activated AR to androgen receptor signaling pathway (N00085)
- Loss of CDKN1B to p27-cell cycle G1/S (N00093)

Diseases
- Prostate cancer (H00024)

Related pathways
- Steroid hormone biosynthesis (map00140)
- MAPK signaling pathway (map04010)
- Cytokine-cytokine receptor interaction (map04060)
- Cell cycle (map04110)
- p53 signaling pathway (map04115)
- PI3K-Akt signaling pathway (map04151)
- Apoptosis (map04210)
- Folate transport and metabolism (map04981)
- Transcriptional misregulation in cancer (map05202)

References
- Nelson WG et al. Prostate cancer. N Engl J Med 349:366-81 (2003) doi:10.1056/NEJMra021562
- Li L et al. The emerging role of the PI3-K-Akt pathway in prostate cancer progression. Prostate Cancer Prostatic Dis 8:108-18 (2005) doi:10.1038/sj.pcan.4500776
- Pienta KJ and Bradley D. Mechanisms underlying the development of androgen-independent prostate cancer. Clin Cancer Res 12:1665-71 (2006) doi:10.1158/1078-0432.CCR-06-0067
- Feldman BJ and Feldman D. The development of androgen-independent prostate cancer. Nat Rev Cancer 1:34-45 (2001) doi:10.1038/35094009
- Heinlein CA and Chang C. Androgen receptor in prostate cancer. Endocr Rev 25:276-308 (2004) doi:10.1210/er.2002-0032
- Koivisto P et al. Androgen receptor gene and hormonal therapy failure of prostate cancer. Am J Pathol 152:1-9 (1998) PMID:9422516
- Zhao XY et al. Glucocorticoids can promote androgen-independent growth of prostate cancer cells through a mutated androgen receptor. Nat Med 6:703-6 (2000) doi:10.1038/76287
- Macri E and Loda M. Role of p27 in prostate carcinogenesis. Cancer Metastasis Rev 17:337-44 (1998) doi:10.1023/A:1006133620914
- Steers WD. 5alpha-reductase activity in the prostate. Urology 58:17-24; discussion 24 (2001) doi:10.1016/S0090-4295(01)01299-7
- Lin D et al. Effects of human and rat glutathione S-transferases on the covalent DNA binding of the N-acetoxy derivatives of heterocyclic amine carcinogens in vitro: a possible mechanism of organ specificity in their carcinogenesis. Cancer Res 54:4920-6 (1994) PMID:8069858
- Grimes CA and Jope RS. The multifaceted roles of glycogen synthase kinase 3beta in cellular signaling. Prog Neurobiol 65:391-426 (2001) doi:10.1016/S0301-0082(01)00011-9
- Leshem O et al. TMPRSS2/ERG promotes epithelial to mesenchymal transition through the ZEB1/ZEB2 axis in a prostate cancer model. PLoS One 6:e21650 (2011) doi:10.1371/journal.pone.0021650
- Yu J et al. An integrated network of androgen receptor, polycomb, and TMPRSS2-ERG gene fusions in prostate cancer progression. Cancer Cell 17:443-54 (2010) doi:10.1016/j.ccr.2010.03.018
- Squire JA. TMPRSS2-ERG and PTEN loss in prostate cancer. Nat Genet 41:509-10 (2009) doi:10.1038/ng0509-509
- Adamo P and Ladomery MR. The oncogene ERG: a key factor in prostate cancer. Oncogene 35:403-14 (2016) doi:10.1038/onc.2015.109
- Burdova A et al. TMPRSS2-ERG gene fusion in prostate cancer. Biomed Pap Med Fac Univ Palacky Olomouc Czech Repub 158:502-10 (2014) doi:10.5507/bp.2014.065
- Helgeson BE et al. Characterization of TMPRSS2:ETV5 and SLC45A3:ETV5 gene fusions in prostate cancer. Cancer Res 68:73-80 (2008) doi:10.1158/0008-5472.CAN-07-5352
- Kim H et al. Estradiol-ERbeta2 signaling axis confers growth and migration of CRPC cells through TMPRSS2-ETV5 gene fusion. Oncotarget 8:62820-62833 (2017) doi:10.18632/oncotarget.11355
- Bakht MK and Beltran H. Biological determinants of PSMA expression, regulation and heterogeneity in prostate cancer. Nat Rev Urol 22:26-45 (2025) doi:10.1038/s41585-024-00900-z
- PubMed ids linked to this entry: 10453277, 10835690, 11527574, 11750244, 11900250, 12878745, 15082523, 15724144, 16551847, 18172298, 19399032, 20478527, 21747944, 25485532, 25915839, 28968951, 38977769, 8069858, 9422516
